# Piragliatin (USAN)
KEGG drug D08970

[Properties]
Formula: C19H20ClN3O4S
Exact mass: 421.0863
Mol weight: 421.90

[Efficacy]
Antidiabetic, Glucokinase activator

[Targets]
GCK

[Pathways of the targets]
Glycolysis / Gluconeogenesis (hsa00010)
Type II diabetes mellitus (hsa04930)

[Classification]
Target-based classification of drugs > Enzymes > Transferases (EC2) > Phosphotransferase > GCK

[Comment]
Treatment of type 2 diadetes

[Cross-references]
CAS: 625114-41-2
PubChem: 96025653
ChEBI: 230673
PDB-CCD: 2N8[PDBj]
LigandBox: D08970
